Reaction: O2 + 2-Oxoglutarate + Eriodictyol <-> H2O + CO2 + Succinate + Luteolin (SABIO-RK)
Pathways: Biosynthesis of secondary metabolites; Flavonoid biosynthesis
KEGG Reaction: R03590